5-((4-(2-(1-indolyl)ethoxy)-phenyl)methyl)thiazolidine-2,4-dione
Mus musculus, Comparative Toxicogenomics Database, MeSH C112100

5-((4-(2-(1-indolyl)ethoxy)-phenyl)methyl)thiazolidine-2,4-dione results in decreased expression of mRNA:
- Retn (PMID 23563205)
